Organism: Homo sapiens

Regulation collected from pathway and interaction resources:
- Binding partners, no direction known: GCA [HuRI, IntAct; PMID 25416956, 29892012, 31515488, 32296183]; MLH1 [HINT, HuRI, IntAct; PMID 25910212, 27229929, 32296183]

Intercellular roles and location: intracellular

Target: MAGEA8
Identifier: P43361
Protein name: Melanoma-associated antigen 8